Lipid IV(A) biosynthesis in Rickettsia rickettsii (strain Iowa)

Class: Glycolipid biosynthesis

Sub-pathway: lipid IV(A) from (3R)-3-hydroxytetradecanoyl-[acyl-carrier-protein] and UDP-N-acetyl-alpha-D-glucosamine
Step 1 of 6: Acyl-[acyl-carrier-protein]--UDP-N-acetylglucosamine O-acyltransferase, gene lpxA (RrIowa_0007), UniProt B0BVR3, EC 2.3.1.129
  a (3R)-hydroxyacyl-[ACP] + UDP-N-acetyl-alpha-D-glucosamine = a UDP-3-O-[(3R)-3-hydroxyacyl]-N-acetyl-alpha-D-glucosamine + holo-[ACP] [RHEA:67812]
  Location: Cytoplasm
  Evidence for the pathway: by sequence model
Step 6 of 6: Tetraacyldisaccharide 4'-kinase, gene lpxK (RrIowa_1303), UniProt B0BUY7, EC 2.7.1.130
  a lipid A disaccharide + ATP = a lipid IVA + ADP + H(+) [RHEA:67840]
  Function: Transfers the gamma-phosphate of ATP to the 4'-position of a tetraacyldisaccharide 1-phosphate intermediate (termed DS-1-P) to form tetraacyldisaccharide 1,4'-bis-phosphate (lipid IVA).
  Evidence for the pathway: by sequence model
